Streptococcus mutans Protein Synthesis during Mixed-Species Biofilm Development by High-Throughput Quantitative Proteomics
Streptococcus mutans Protein Synthesis during Mixed-Species Biofilm Development by High-Throughput Quantitative Proteomics. Marlise I. Klein, et al. PLoS One. 2012;7(9):e45795. PMC3458072, F3

Adapted KEGG pathway with proteins detected by MudPIT analysis highlighted. The blue square represents mixed-species biofilms; and the red square represents S. mutans biofilms. The fold of change of protein synthesis from 67 to 115 h is indicated by arrows; fold ≥1.5 represents induction (red ↑); fold ≤0.6 represents repression (green ↓); and no arrows are depicted for fold 1.5< and >0.6. The proteins represented in this diagram are important for S. mutans biofilm formation and survival: sugar uptake (ScrA, ScrB, PtsG, MalM), EPS matrix (Ftf, GtfB), intracellular polysaccharide storage (AmyA, GlgA, GlgB, GlgP). * Plus TreA.
